Candidate Homo sapiens genes, from OCR of the figure and alias matching: PIN1, ANP32A, LCMT1, PPP2CA, PPP2R2A, PPME1

Caption: Genes related with the tau protein phosphatase-2A (PP2A) pathway. PP2A dephosphorylates tau and is composed of an structural subunit A, a catalytic subunit alpha (PPP2CA) and a regulatory subunit B alpha (PPP2R2A). The peptidyl-prolyl cis/trans isomerase PIN1 binds to tau and facilitates PP2A activity, whereas ANP32A inhibits PP2A activity. Methylation by the leucine carboxyl methyltransferase-1 (LCMT1) increases PP2A activity, and demethylation by protein phosphatase methylesterase-1 (PPME1) reduces PP2A activity.
Paper: Genetic variation in the tau protein phosphatase-2A pathway is not associated with Alzheimer's disease risk. José L Vázquez-Higuera, et al. BMC Res Notes. 2011;4:327-327. PMC3224542, F1
Pathway figure: Genes related with the tau protein phosphatase-2A (PP2A) pathway
